Fatty acid degradation (mitochondrial) in Papiliotrema laurentii
Subsystem of papla-GEM, a genome-scale metabolic model of Papiliotrema laurentii. It holds 60 reactions and 13 genes.

1. acyl-CoA oxidase (hexacosanoyl-CoA), EC 1.3.3.6
   hexacosanoyl-CoA + FAD <-> trans-hexacos-2-enoyl-CoA + FADH2  (mitochondrion)
   Genes: PAPLA_01180 or PAPLA_01624 or PAPLA_02177 or PAPLA_03421 or PAPLA_04942
   Rhea 48216; MetaNetX MNXR128766

2. 2-enoyl-CoA hydratase (3-hydroxyhexacosanoyl-CoA), EC 4.2.1.119
   trans-hexacos-2-enoyl-CoA + H2O <-> (S)-3-hydroxyhexacosanoyl-CoA  (mitochondrion)
   Genes: PAPLA_04204

3. 3-hydroxyacyl-CoA dehydrogenase (3-oxohexacosanoyl-CoA), EC 1.1.1.35
   (S)-3-hydroxyhexacosanoyl-CoA + NAD <-> 3-oxohexacosanoyl-CoA + H+ + NADH  (mitochondrion)
   Genes: PAPLA_06102 or PAPLA_06333

4. acetyl-CoA C-acyltransferase (tetracosanoyl-CoA), EC 2.3.1.16
   3-oxohexacosanoyl-CoA + CoA <-> tetracosanoyl-CoA + acetyl-CoA  (mitochondrion)
   Genes: PAPLA_00899 or PAPLA_01492 or PAPLA_01644
   MetaNetX MNXR124343

5. acyl-CoA oxidase (tetracosanoyl-CoA), EC 1.3.3.6
   tetracosanoyl-CoA + FAD <-> trans-tetracos-2-enoyl-CoA + FADH2  (mitochondrion)
   Genes: PAPLA_01180 or PAPLA_01624 or PAPLA_02177 or PAPLA_03421 or PAPLA_04942

6. 2-enoyl-CoA hydratase (3-hydroxytetracosanoyl-CoA), EC 4.2.1.119
   trans-tetracos-2-enoyl-CoA + H2O <-> (R)-3-hydroxytetracosanoyl-CoA  (mitochondrion)
   Genes: PAPLA_04204
   MetaNetX MNXR138742

7. 3-hydroxyacyl-CoA dehydrogenase (3-oxotetracosanoyl-CoA), EC 1.1.1.35
   (R)-3-hydroxytetracosanoyl-CoA + NAD <-> 3-oxotetracosanoyl-CoA + H+ + NADH  (mitochondrion)
   Genes: PAPLA_06102 or PAPLA_06333

8. acetyl-CoA C-acyltransferase (docosanoyl-CoA), EC 2.3.1.16
   3-oxotetracosanoyl-CoA + CoA <-> docosanoyl-CoA + acetyl-CoA  (mitochondrion)
   Genes: PAPLA_00899 or PAPLA_01492 or PAPLA_01644

9. acyl-CoA oxidase (docosanoyl-CoA), EC 1.3.3.6
   docosanoyl-CoA + FAD <-> trans-docos-2-enoyl-CoA + FADH2  (mitochondrion)
   Genes: PAPLA_01180 or PAPLA_01624 or PAPLA_02177 or PAPLA_03421 or PAPLA_04942
   Rhea 47228; MetaNetX MNXR124477

10. 2-enoyl-CoA hydratase (3-hydroxydocosanoyl-CoA), EC 4.2.1.119
   trans-docos-2-enoyl-CoA + H2O <-> (R)-3-hydroxydocosanoyl-CoA  (mitochondrion)
   Genes: PAPLA_04204
   Rhea 39187; MetaNetX MNXR103456

11. 3-hydroxyacyl-CoA dehydrogenase (3-oxodocosanoyl-CoA), EC 1.1.1.35
   (R)-3-hydroxydocosanoyl-CoA + NAD <-> 3-oxodocosanoyl-CoA + H+ + NADH  (mitochondrion)
   Genes: PAPLA_06102 or PAPLA_06333

12. acetyl-CoA C-acyltransferase (icosanoyl-CoA), EC 2.3.1.16
   3-oxodocosanoyl-CoA + CoA <-> icosanoyl-CoA + acetyl-CoA  (mitochondrion)
   Genes: PAPLA_00899 or PAPLA_01492 or PAPLA_01644

13. acyl-CoA oxidase (icosanoyl-CoA), EC 1.3.3.6
   icosanoyl-CoA + FAD <-> trans-icos-2-enoyl-CoA + FADH2  (mitochondrion)
   Genes: PAPLA_01180 or PAPLA_01624 or PAPLA_02177 or PAPLA_03421 or PAPLA_04942

14. 2-enoyl-CoA hydratase (3-hydroxyicosanoyl-CoA), EC 4.2.1.119
   trans-icos-2-enoyl-CoA + H2O <-> (R)-3-hydroxyicosanoyl-CoA  (mitochondrion)
   Genes: PAPLA_04204

15. 3-hydroxyacyl-CoA dehydrogenase (3-oxoicosanoyl-CoA), EC 1.1.1.35
   (R)-3-hydroxyicosanoyl-CoA + NAD <-> 3-oxoicosanoyl-CoA + H+ + NADH  (mitochondrion)
   Genes: PAPLA_06102 or PAPLA_06333

16. acetyl-CoA C-acyltransferase (stearoyl-CoA), EC 2.3.1.16
   3-oxoicosanoyl-CoA + CoA <-> stearoyl-CoA + acetyl-CoA  (mitochondrion)
   Genes: PAPLA_00899 or PAPLA_01492 or PAPLA_01644

17. acyl-CoA oxidase (stearoyl-CoA), EC 1.3.3.6
   stearoyl-CoA + FAD <-> trans-octadec-2-enoyl-CoA + FADH2  (mitochondrion)
   Genes: PAPLA_01180 or PAPLA_01624 or PAPLA_02177 or PAPLA_03421 or PAPLA_04942
   Rhea 40843; MetaNetX MNXR95317

18. 2-enoyl-CoA hydratase (3-hydroxyoctadecanoyl-CoA), EC 4.2.1.119
   trans-octadec-2-enoyl-CoA + H2O <-> 3-hydroxyoctadecanoyl-CoA  (mitochondrion)
   Genes: PAPLA_04204
   Rhea 35347; KEGG R07760; MetaNetX MNXR103466

19. 3-hydroxyacyl-CoA dehydrogenase (3-oxooctadecanoyl-CoA), EC 1.1.1.35
   3-hydroxyoctadecanoyl-CoA + NAD <-> 3-oxooctadecanoyl-CoA + H+ + NADH  (mitochondrion)
   Genes: PAPLA_06102 or PAPLA_06333
   Rhea 35275; MetaNetX MNXR126787

20. acetyl-CoA C-acyltransferase (palmitoyl-CoA), EC 2.3.1.16
   3-oxooctadecanoyl-CoA + CoA <-> palmitoyl-CoA + acetyl-CoA  (mitochondrion)
   Genes: PAPLA_00899 or PAPLA_01492 or PAPLA_01644
   Rhea 35279; MetaNetX MNXR95204

21. acyl-CoA oxidase (palmitoyl-CoA), EC 1.3.3.6
   palmitoyl-CoA + FAD <-> hexadec-2-enoyl-CoA + FADH2  (mitochondrion)
   Genes: PAPLA_01180 or PAPLA_01624 or PAPLA_02177 or PAPLA_03421 or PAPLA_04942

22. 2-enoyl-CoA hydratase (3-hydroxyhexadecanoyl-CoA), EC 4.2.1.119
   hexadec-2-enoyl-CoA + H2O <-> (S)-3-hydroxypalmitoyl-CoA  (mitochondrion)
   Genes: PAPLA_04204

23. 3-hydroxyacyl-CoA dehydrogenase (3-oxohexadecanoyl-CoA), EC 1.1.1.35
   (S)-3-hydroxypalmitoyl-CoA + NAD <-> 3-oxopalmitoyl-CoA + H+ + NADH  (mitochondrion)
   Genes: PAPLA_06102 or PAPLA_06333
   Rhea 31159; KEGG R04737; MetaNetX MNXR100548

24. acetyl-CoA C-acyltransferase (myristoyl-CoA), EC 2.3.1.16
   3-oxopalmitoyl-CoA + CoA <-> myristoyl-CoA + acetyl-CoA  (mitochondrion)
   Genes: PAPLA_00899 or PAPLA_01492 or PAPLA_01644
   Rhea 18161; KEGG R03991; MetaNetX MNXR95203

25. acyl-CoA oxidase (tetradecanoyl-CoA), EC 1.3.3.6
   myristoyl-CoA + FAD <-> trans-tetradec-2-enoyl-CoA + FADH2  (mitochondrion)
   Genes: PAPLA_01180 or PAPLA_01624 or PAPLA_02177 or PAPLA_03421 or PAPLA_04942
   Rhea 28358; KEGG R03990; MetaNetX MNXR95300

26. 2-enoyl-CoA hydratase (3-hydroxytetradecanoyl-CoA), EC 4.2.1.119
   trans-tetradec-2-enoyl-CoA + H2O <-> (S)-3-hydroxytetradecanoyl-CoA  (mitochondrion)
   Genes: PAPLA_04204
   Rhea 31171; KEGG R04740; MetaNetX MNXR97891

27. 3-hydroxyacyl-CoA dehydrogenase (3-oxotetradecanoyl-CoA), EC 1.1.1.35
   (S)-3-hydroxytetradecanoyl-CoA + NAD <-> 3-oxotetradecanoyl-CoA + H+ + NADH  (mitochondrion)
   Genes: PAPLA_06102 or PAPLA_06333
   Rhea 31167; KEGG R04739; MetaNetX MNXR100547

28. acetyl-CoA C-acyltransferase (lauroyl-CoA), EC 2.3.1.16
   3-oxotetradecanoyl-CoA + CoA <-> lauroyl-CoA + acetyl-CoA  (mitochondrion)
   Genes: PAPLA_00899 or PAPLA_01492 or PAPLA_01644
   Rhea 31091; KEGG R03858; MetaNetX MNXR95201

29. acyl-CoA oxidase (lauroyl-CoA), EC 1.3.3.6
   lauroyl-CoA + FAD <-> trans-dodec-2-enoyl-CoA + FADH2  (mitochondrion)
   Genes: PAPLA_01180 or PAPLA_01624 or PAPLA_02177 or PAPLA_03421 or PAPLA_04942
   Rhea 31039; KEGG R03857; MetaNetX MNXR95299

30. 2-enoyl-CoA hydratase (3-hydroxydodecanoyl-CoA), EC 4.2.1.119
   trans-dodec-2-enoyl-CoA + H2O <-> (R)-3-hydroxylauroyl-CoA  (mitochondrion)
   Genes: PAPLA_04204
   Rhea 31075;44024; KEGG R04170; MetaNetX MNXR97890;MNXR128125

31. 3-hydroxyacyl-CoA dehydrogenase (3-oxododecanoyl-CoA), EC 1.1.1.35
   (R)-3-hydroxylauroyl-CoA + NAD <-> 3-oxolauroyl-CoA + H+ + NADH  (mitochondrion)
   Genes: PAPLA_06102 or PAPLA_06333
   Rhea 31179; KEGG R04741; MetaNetX MNXR100546

32. acetyl-CoA C-acyltransferase (decanoyl-CoA), EC 2.3.1.16
   3-oxolauroyl-CoA + CoA <-> decanoyl-CoA + acetyl-CoA  (mitochondrion)
   Genes: PAPLA_00899 or PAPLA_01492 or PAPLA_01644
   Rhea 31183; KEGG R04742; MetaNetX MNXR95200

33. acyl-CoA oxidase (decanoyl-CoA), EC 1.3.3.6
   decanoyl-CoA + FAD <-> trans-dec-2-enoyl-CoA + FADH2  (mitochondrion)
   Genes: PAPLA_01180 or PAPLA_01624 or PAPLA_02177 or PAPLA_03421 or PAPLA_04942
   Rhea 28354; KEGG R04754; MetaNetX MNXR109095

34. 2-enoyl-CoA hydratase (3-hydroxydecanoyl-CoA), EC 4.2.1.119
   trans-dec-2-enoyl-CoA + H2O <-> (R)-3-hydroxydecanoyl-CoA  (mitochondrion)
   Genes: PAPLA_04204
   Rhea 31191;45992; KEGG R04744; MetaNetX MNXR97889;MNXR118943

35. 3-hydroxyacyl-CoA dehydrogenase (3-oxodecanoyl-CoA), EC 1.1.1.35
   (R)-3-hydroxydecanoyl-CoA + NAD <-> 3-oxodecanoyl-CoA + H+ + NADH  (mitochondrion)
   Genes: PAPLA_06102 or PAPLA_06333
   Rhea 31187;45832; KEGG R04743; MetaNetX MNXR100545;MNXR128400

36. acetyl-CoA C-acyltransferase (octanoyl-CoA), EC 2.3.1.16
   3-oxodecanoyl-CoA + CoA <-> octanoyl-CoA + acetyl-CoA  (mitochondrion)
   Genes: PAPLA_00899 or PAPLA_01492 or PAPLA_01644
   Rhea 31087; KEGG R03778; MetaNetX MNXR95198

37. acyl-CoA oxidase (octanoyl-CoA), EC 1.3.3.6
   octanoyl-CoA + FAD <-> trans-oct-2-enoyl-CoA + FADH2  (mitochondrion)
   Genes: PAPLA_01180 or PAPLA_01624 or PAPLA_02177 or PAPLA_03421 or PAPLA_04942
   Rhea 30943; KEGG R03777; MetaNetX MNXR95304

38. 2-enoyl-CoA hydratase (3-hydroxyoctanoyl-CoA), EC 4.2.1.119
   trans-oct-2-enoyl-CoA + H2O <-> (R)-3-hydroxyoctanoyl-CoA  (mitochondrion)
   Genes: PAPLA_04204
   Rhea 40187; MetaNetX MNXR118594

39. 3-hydroxyacyl-CoA dehydrogenase (3-oxooctanoyl-CoA), EC 1.1.1.35
   (R)-3-hydroxyoctanoyl-CoA + NAD <-> 3-oxooctanoyl-CoA + H+ + NADH  (mitochondrion)
   Genes: PAPLA_06102 or PAPLA_06333
   Rhea 40191; MetaNetX MNXR118593

40. acetyl-CoA C-acyltransferase (hexanoyl-CoA), EC 2.3.1.16
   3-oxooctanoyl-CoA + CoA <-> hexanoyl-CoA + acetyl-CoA  (mitochondrion)
   Genes: PAPLA_00899 or PAPLA_01492 or PAPLA_01644
   Rhea 31203; KEGG R04747; MetaNetX MNXR109092

41. acyl-CoA oxidase (hexanoyl-CoA), EC 1.3.3.6
   hexanoyl-CoA + FAD <-> trans-hex-2-enoyl-CoA + FADH2  (mitochondrion)
   Genes: PAPLA_01180 or PAPLA_01624 or PAPLA_02177 or PAPLA_03421 or PAPLA_04942
   Rhea 31207; KEGG R04751; MetaNetX MNXR109093

42. 2-enoyl-CoA hydratase (3-hydroxyhexanoyl-CoA), EC 4.2.1.119
   trans-hex-2-enoyl-CoA + H2O <-> (R)-3-hydroxyhexanoyl-CoA  (mitochondrion)
   Genes: PAPLA_04204
   Rhea 46720; MetaNetX MNXR128558

43. 3-hydroxyacyl-CoA dehydrogenase (3-oxohexanoyl-CoA), EC 1.1.1.35
   (R)-3-hydroxyhexanoyl-CoA + NAD <-> 3-oxohexanoyl-CoA + H+ + NADH  (mitochondrion)
   Genes: PAPLA_06102 or PAPLA_06333
   Rhea 45828; MetaNetX MNXR128399

44. acetyl-CoA C-acyltransferase (butanoyl-CoA), EC 2.3.1.16
   3-oxohexanoyl-CoA + CoA <-> butanoyl-CoA + acetyl-CoA  (mitochondrion)
   Genes: PAPLA_00899 or PAPLA_01492 or PAPLA_01644
   Rhea 31111; KEGG R01177; MetaNetX MNXR95196

45. acyl-CoA oxidase (butanoyl-CoA), EC 1.3.3.6
   butanoyl-CoA + FAD <-> trans-but-2-enoyl-CoA + FADH2  (mitochondrion)
   Genes: PAPLA_01180 or PAPLA_01624 or PAPLA_02177 or PAPLA_03421 or PAPLA_04942
   Rhea 24004; KEGG R01175; MetaNetX MNXR95302

46. 2-enoyl-CoA hydratase (3-hydroxybutanoyl-CoA), EC 4.2.1.119
   trans-but-2-enoyl-CoA + H2O <-> (R)-3-hydroxybutanoyl-CoA  (mitochondrion)
   Genes: PAPLA_04204
   Rhea 17849; KEGG R03027; MetaNetX MNXR107898

47. 3-hydroxyacyl-CoA dehydrogenase (3-oxobutanoyl-CoA), EC 1.1.1.35
   (R)-3-hydroxybutanoyl-CoA + NAD <-> acetoacetyl-CoA + H+ + NADH  (mitochondrion)
   Genes: PAPLA_06102 or PAPLA_06333
   MetaNetX MNXR137466

48. acetyl-CoA C-acyltransferase (acetyl-CoA), EC 2.3.1.16
   acetoacetyl-CoA + CoA -> 2 acetyl-CoA  (mitochondrion)
   Genes: PAPLA_00899 or PAPLA_01492 or PAPLA_01644
   Rhea 21036; KEGG R00238; MetaNetX MNXR95194

49. cytoplasmatic carnitine acyltransferase (C16:0), EC 2.3.1.7
   (R)-carnitine + palmitoyl-CoA -> O-palmitoylcarnitine + CoA  (cytoplasm)
   Genes: PAPLA_02653

50. fatty acylcarnitine transport (C16:0)
   O-palmitoylcarnitine [cytoplasm] + (R)-carnitine [mitochondrion] <-> O-palmitoylcarnitine [mitochondrion] + (R)-carnitine [cytoplasm]
   Genes: PAPLA_01511

51. cytoplasmatic carnitine acyltransferase (C18:0), EC 2.3.1.7
   (R)-carnitine + stearoyl-CoA -> O-stearoylcarnitine + CoA  (cytoplasm)
   Genes: PAPLA_02653

52. fatty acylcarnitine transport (C18:0)
   O-stearoylcarnitine [cytoplasm] + (R)-carnitine [mitochondrion] <-> O-stearoylcarnitine [mitochondrion] + (R)-carnitine [cytoplasm]
   Genes: PAPLA_01511

53. cytoplasmatic carnitine acyltransferase (C20:0), EC 2.3.1.7
   (R)-carnitine + icosanoyl-CoA -> O-icosanoylcarnitine + CoA  (cytoplasm)
   Genes: PAPLA_02653

54. fatty acylcarnitine transport (C20:0)
   O-icosanoylcarnitine [cytoplasm] + (R)-carnitine [mitochondrion] <-> O-icosanoylcarnitine [mitochondrion] + (R)-carnitine [cytoplasm]
   Genes: PAPLA_01511

55. cytoplasmatic carnitine acyltransferase (C22:0), EC 2.3.1.7
   (R)-carnitine + docosanoyl-CoA -> O-docosanoylcarnitine + CoA  (cytoplasm)
   Genes: PAPLA_02653

56. fatty acylcarnitine transport (C22:0)
   O-docosanoylcarnitine [cytoplasm] + (R)-carnitine [mitochondrion] <-> O-docosanoylcarnitine [mitochondrion] + (R)-carnitine [cytoplasm]
   Genes: PAPLA_01511

57. cytoplasmatic carnitine acyltransferase (C24:0), EC 2.3.1.7
   (R)-carnitine + tetracosanoyl-CoA -> O-tetracosanoylcarnitine + CoA  (cytoplasm)
   Genes: PAPLA_02653

58. fatty acylcarnitine transport (C24:0)
   O-tetracosanoylcarnitine [cytoplasm] + (R)-carnitine [mitochondrion] <-> O-tetracosanoylcarnitine [mitochondrion] + (R)-carnitine [cytoplasm]
   Genes: PAPLA_01511

59. cytoplasmatic carnitine acyltransferase (C26:0), EC 2.3.1.7
   (R)-carnitine + hexacosanoyl-CoA -> O-hexacosanoylcarnitine + CoA  (cytoplasm)
   Genes: PAPLA_02653

60. fatty acylcarnitine transport (C26:0)
   O-hexacosanoylcarnitine [cytoplasm] + (R)-carnitine [mitochondrion] <-> O-hexacosanoylcarnitine [mitochondrion] + (R)-carnitine [cytoplasm]
   Genes: PAPLA_01511